2-amino-4-methylenecyclopentane-1-carboxylic acid
Mus musculus, Comparative Toxicogenomics Database, MeSH C114614

Effects on cell and tissue processes:
- Chlorogenic Acid affects the reaction [[sodium arsenate affects metabolic process] which affects the abundance of 2-amino-4-methylenecyclopentane-1-carboxylic acid], in Intestines (PMID 37797956)
- [sodium arsenate affects metabolic process] which affects the abundance of 2-amino-4-methylenecyclopentane-1-carboxylic acid, in Intestines (PMID 37797956)
